MNXR193481: reaction in the MetaNetX namespace

Reaction: UDP (MNXM1102128) + alpha-D-Gal-(1->4)-alpha-L-rha-(1->3)-GlcNAc-PP-undecaprenol (MNXM1132508) + H(+) (MNXM1) = UDP-alpha-D-galactose (MNXM1104754) + alpha-L-Rha-(1->3)-alpha-D-GlcNAc-PP-Und (MNXM1132507)
Mass and charge balanced.
Compounds:
- UDP (MNXM1102128; chebi:58223), C9H11N2O12P2, charge -3, SMILES O=C1C=CN([C@@H]2O[C@H](COP(=O)([O-])OP(=O)([O-])[O-])[C@@H](O)[C@H]2O)C(=O)N1
- alpha-D-Gal-(1->4)-alpha-L-rha-(1->3)-GlcNAc-PP-undecaprenol (MNXM1132508; metacycM:CPD-23765), C75H123NO21P2, charge -2, SMILES CC(=O)N[C@H]1[C@@H](OP(=O)([O-])OP(=O)([O-])OC/C=C(/C)CC/C=C(/C)CC/C=C(/C)CC/C=C(/C)CC/C=C(/C)CC/C=C(/C)CC/C=C(/C)CC/C=C(/C)CC/C=C(\C)CC/C=C(\C)CCC=C(C)C)O[C@H](CO)[C@@H](O)[C@@H]1O[C@@H]1O[C@@H](C)[C@H](O[C@H]2O[C@H](CO)[C@H](O)[C@H](O)[C@H]2O)[C@@H](O)[C@H]1O
- H(+) (MNXM1; mnx:PROTON), H, charge 1, SMILES [H+]
- UDP-alpha-D-galactose (MNXM1104754; chebi:66914), C15H22N2O17P2, charge -2, SMILES O=C1C=CN([C@@H]2O[C@H](COP(=O)([O-])OP(=O)([O-])O[C@H]3O[C@H](CO)[C@H](O)[C@H](O)[C@H]3O)[C@@H](O)[C@H]2O)C(=O)N1
- alpha-L-Rha-(1->3)-alpha-D-GlcNAc-PP-Und (MNXM1132507; metacycM:CPD-23764), C69H113NO16P2, charge -2, SMILES CC(=O)N[C@H]1[C@@H](OP(=O)([O-])OP(=O)([O-])OC/C=C(/C)CC/C=C(/C)CC/C=C(/C)CC/C=C(/C)CC/C=C(/C)CC/C=C(/C)CC/C=C(/C)CC/C=C(/C)CC/C=C(\C)CC/C=C(\C)CCC=C(C)C)O[C@H](CO)[C@@H](O)[C@@H]1O[C@@H]1O[C@@H](C)[C@H](O)[C@@H](O)[C@H]1O
EC numbers: 2.4.1

The same reaction in each source database:
- MetaCyc RXN-21870: UDP-alpha-D-galactose + alpha-L-Rha-(1->3)-alpha-D-GlcNAc-PP-Und => UDP + alpha-D-Gal-(1->4)-alpha-L-rha-(1->3)-GlcNAc-PP-undecaprenol + H+
